# OhrR regulon

Organism: Agrobacterium fabrum str. C58
Source: CollecTF

Repressed targets (2):
Operon Atu0846 to Atu0847
  - ATU_RS04165 (Atu0846), MarR family winged helix-turn-helix transcriptional regulator: site TACAATTTAATTGTA at NC_003062.2:848797-848811, Beta-gal reporter assay, DNAse footprinting, EMSA, PMID 16428387
  - ATU_RS04170 (Atu0847), organic hydroperoxide resistance protein

Regulator gene: A9CJU2, MarR family winged helix-turn-helix transcriptional regulator
